Data on one enzyme class from the literature (BRENDA) (part 3 of 13)
Reaction: an aliphatic amide = A nitrile + H2O

Substrates and products (continued):
- (R,S)-2-phenylbutyronitrile + H2O -> ? (51% conversion); Rhodococcus equi [Rzeznicka 2010]
- (R,S)-2-phenylpropionitrile + H2O -> ? (43% conversion); Rhodococcus equi [Rzeznicka 2010]
- (R,S)-3-oxo-2-phenylbutyronitrile + H2O -> ? (43% conversion); Rhodococcus equi [Rzeznicka 2010]
- (S)-3-benzoyloxypentanedinitrile + H2O <=> 3-amino-1-(2-amino-2-oxoethyl)-3-oxopropyl benzoate (substrate conversion: 38.5%, enantiomeric excess: 68.2); Rhodococcus sp. [Song 2007b]
- 1,1,3,3,-tetramethylbutylisonitrile + H2O -> 1,1,3,3,-tetramethylisobutylamide; Rhodococcus sp., Rhodococcus sp. N771 [Taniguchi 2008]
- 1-(4-bromo-phenyl)-aziridine-2-carbonitrile + H2O <=> 1-(4-bromophenyl)aziridine-2-carboxamide; Rhodococcus sp. [Song 2007b]
- 1-(4-methoxy-phenyl)-aziridine-2-carbonitrile + H2O <=> 1-(4-methoxyphenyl)aziridine-2-carboxamide; Rhodococcus sp. [Song 2007b]
- 1-cyanocyclohexaneacetonitrile + H2O -> 1-cyanocyclohexaneacetamide; Rhodococcus aetherivorans, Rhodococcus aetherivorans JB1208 [Zheng 2016]
- 1-naphthonitrile + H2O -> naphthalene-1-carboxamide; Pseudonocardia thermophila [Ma 2022]
- 1-naphthylnitrile + H2O -> 1-naphthylamide; Rhodococcus rhodochrous, Rhodococcus rhodochrous IFO 15564 [Kashiwagi 2004]
- 17alpha-cyanomethyl-17beta-hydroxy-estra-4,9-dien-3-one + H2O -> 17alpha-acetamido-estra-1,3,5(10),9(11)-tetraene-3,17beta-diol (the steroidal group is metabolized very slowly); Rhodococcus erythropolis [Kaufmann 1999]
- 2(R)-(4-chlorophenyl)-3-methylbutyronitrile + H2O -> 2(R)-(4-chloro-phenyl)-3-methyl-butyramide (enantioselective hydration); Pseudomonas putida, Pseudomonas putida 5B [Wu 1997]
- 2(S)-(4-chlorophenyl)-3-methylbutyronitrile + H2O -> 2(S)-(4-chloro-phenyl)-3-methyl-butyramide; Pseudomonas putida, Pseudomonas putida 5B [Wu 1997, Kobayashi 1998]
- 2(S)-(4-chlorophenyl)-3-methylbutyronitrile + H2O -> 2(S)-(4-chloro-phenyl)-3-methyl-butyramide (enantioselective hydration); Pseudomonas putida, Pseudomonas putida NRRL-18668 [Payne 1997]
- 2,2-dimethylcyclopropanecarbonitrile + H2O -> 2,2-dimethylcyclopropanecarboxamide; Rhodococcus rhodochrous, Rhodococcus erythropolis, Nocardia transvalensis, Comamonas oleophilus [Yeom 2007]
- 2,2-dimethylcyclopropanecarbonitrile + H2O -> ?; Rhodococcus erythropolis [Zhang 2013]
- 2,2-dimethylcyclopropanecarbonitrile + H2O -> ? (29% of the activity compared to 3-cyanopyridine); Klebsiella oxytoca [Guo 2015]
- 2,3,4,5,6-pentafluorobenzonitrile + H2O -> 2,3,4,5,6-pentafluorobenzamide; Rhodococcus ruber [Zhang 2009]
- 2,3-dihydro-benzo(1,4)dioxine-2-carbonitrile + H2O <=> 2,3-dihydro-1,4-benzodioxine-2-carboxamide (substrate conversion: 45.1%, enantiomeric excess: 0); Rhodococcus sp. [Song 2007b]
- 2,6-dichlorobenzamide + H2O -> 2,6-dichlorobenzoic acid; Rhodococcus erythropolis, Rhodococcus erythropolis A4 [Vesela 2012]
- 2,6-difluorobenzonitrile + H2O -> 2,6-difluorobenzamide; Rhodopseudomonas palustris, Rhodopseudomonas palustris CGA009 [Black 2010]
- 2-aminopropionitrile + H2O -> 2-aminopropionic acid amide (90% of the activity with propionitrile); Brevibacterium sp. [Bui 1984]
- 2-bromobenzonitrile + H2O => 2-bromobenzamide; Rhodopseudomonas palustris [Black 2010]
- 2-chlorobenzaldehyde + HCN + H2O -> (R)-2-chloromandelonitrile (product: 90% conversion to alpha-hydroxy nitrile); Pseudomonas fluorescens [Brady 2004]
- 2-chlorobenzonitrile + H2O => 2-chlorobenzamide; Rhodopseudomonas palustris [Black 2010]
- 2-cyanobenzamide + H2O -> benzene-1,2-dicarboxamide; Rhodococcus rhodochrous, Rhodococcus rhodochrous J1 [Cheng 2018b]
- 2-cyanopyrazine + H2O -> pyrazincarbamide; Pseudonocardia thermophila, Pseudonocardia thermophila JCM 3095 [Ma 2022]
- 2-cyanopyridine + H2O -> pyridine-2-carbamide; Rhodococcus rhodochrous, Aeribacillus pallidus, Aeribacillus pallidus RAPc8, Serratia marcescens, Serratia marcescens ZJB-09104, Caldalkalibacillus thermarum, Caldalkalibacillus thermarum TA2. A1 [Nagasawa 1991, Wieser 1998, Chiyanzu 2010, Jin 2010, Cheng 2021]
- 2-cyanopyridine + H2O -> pyridine-2-carbamide (46% of the activity compared to 3-cyanopyridine); Klebsiella oxytoca, Klebsiella oxytoca DSM 4798 [Guo 2015]
- 2-fluorobenzaldehyde + HCN + H2O -> ? + H2O (product: 100% conversion to alpha-hydroxy nitrile); Pseudomonas fluorescens [Brady 2004]
- 2-fluorobenzonitrile + H2O => 2-fluorobenzamide; Rhodopseudomonas palustris [Black 2010]
- 2-furonitrile + H2O -> 2-furoamide; Rhodococcus rhodochrous, Rhodococcus rhodochrous IFO 15564 [Kashiwagi 2004]
- 2-hydroxy-4-phenylbutanenitrile + H2O -> ?; Rhodococcus erythropolis [Zhang 2013]
- 2-hydroxy-4-phenylbutyronitrile + H2O -> 2-hydroxy-4-phenylbutyramide; Rhodococcus erythropolis [Reisinger 2004]
- 2-hydroxymethyl-3-phenyl-propionitrile + H2O <=> 2-benzyl-3-hydroxypropanamide; Rhodococcus sp. [Song 2007b]
- 2-hydroxypropionitrile + H2O -> 2-hydroxypropionic acid amide (116% of the activity with propionitrile); Brevibacterium sp. [Bui 1984]
- 2-hydroxypropionitrile + H2O -> 2-hydroxypropionic acid amide (i.e. DL-lactonitrile); Brevibacterium sp. [Bui 1984]
- 2-methoxybenzonitrile + H2O => 2-methoxybenzamide; Rhodopseudomonas palustris [Black 2010]
- 2-methoxymethyl-3-phenyl-propionitrile + H2O <=> 2-benzyl-3-methoxypropanamide; Rhodococcus sp. [Song 2007b]
- 2-methylbenzonitrile + H2O => 2-methylbenzamide; Rhodopseudomonas palustris [Black 2010]
- 2-naphthylacetonitrile + H2O -> 2-naphthylacetamide; Rhodococcus rhodochrous, Rhodococcus rhodochrous IFO 15564 [Kashiwagi 2004]
- 2-nitro-5-thiocyanato-benzoic acid + H2O -> ?; Comamonas testosteroni [Stevens 2003]
- 2-nitrobenzaldehyde + HCN + H2O -> ? + H2O (product: 20% conversion to alpha-hydroxy nitrile); Pseudomonas fluorescens [Brady 2004]
- 2-phenylacetonitrile + H2O -> 2-phenylpropionamide; Rhodococcus equi [Rzeznicka 2010]
- 2-phenylbutyronitrile + H2O -> 2-phenylbutyramide (used as well as phenylacetonitrile); Pseudomonas fluorescens [Brady 2004]
- 2-phenylglycinonitrile + H2O -> aminoacetamide (used as well as phenylacetonitrile); Pseudomonas fluorescens [Brady 2004]
- 2-phenylpropionitrile + H2O -> 2-phenylpropionamide; Rhodococcus sp., Rhodococcus sp. Novo SP361 [Brady 2004]
- 2-phenylpropionitrile + H2O -> 2-phenylpropionamide (the enzyme is highly enantioselective with the compound); Rhodopseudomonas palustris, Rhodopseudomonas palustris HaA2, Rhodopseudomonas palustris CGA009 [van Pelt 2011]
- 2-phenylpropionitrile + H2O -> 2-phenylpropionamide (the enzyme is not enantioselective with the compound); Rhodococcus erythropolis, Rhodococcus erythropolis AJ270 [van Pelt 2011]
- 2-phenylpropionitrile + H2O -> 2-phenylpropionamide (used as well as phenylacetonitrile); Pseudomonas fluorescens [Brady 2004]
- 3,4,5-trimethoxybenzonitrile + H2O -> 3,4,5-trimethoxybenzamide (conversion rate: 21.71%); Nocardia sp., Nocardia sp. 108 [Wang 2007b]
- 3,4-dimethoxybenzonitrile + H2O -> 3,4-dimethoxybenzaldehyde + NH3 (second step with amidase (EC 3.5.1.4)); Rhodococcus sp., Rhodococcus sp. Novo SP361 [Brady 2004]
- 3-(1-cyanoethyl)benzoic acid + H2O -> ? (the enzyme is enantioselective with the compound); Rhodopseudomonas palustris, Rhodopseudomonas palustris HaA2, Rhodopseudomonas palustris CGA009 [van Pelt 2011]
- 3-(trifluoromethyl)benzonitrile + H2O -> 3-(trifluoromethyl)benzamide (5% conversion, in phosphate buffer pH 7.0, at 30°C); Rhodopseudomonas palustris, Rhodopseudomonas palustris CGA009 [Black 2010]
- 3-(trifluoromethyl)pyridine-4-carbonitrile + H2O => 3-(trifluoromethyl)pyridine-4-carboxamide; Rhodopseudomonas palustris [Black 2010]
- 3-allyloxy-4-phenyl-butyronitrile + H2O <=> 4-phenyl-3-(prop-2-en-1-yloxy)butanamide; Rhodococcus sp. [Song 2007b]
- 3-aminopropionitrile + H2O -> 3-aminopropionic acid amide (2.7% of the activity with propionitrile); Brevibacterium sp. [Bui 1984]
- 3-benzoyloxyglutaronitrile + H2O -> (S)-3-benzoyloxy-4-cyanobutyramide (enantiomeric excess: 95%, 5 h); Rhodococcus erythropolis, Rhodococcus erythropolis AJ270 [Song 2007c]
- 3-benzyloxy-3-vinyl-propionitrile + H2O <=> 3-(benzyloxy)pent-4-enamide; Rhodococcus sp. [Song 2007b]
- 3-benzyloxy-pentanonitrile + H2O <=> 3-(benzyloxy)pentanamide; Rhodococcus sp. [Song 2007b]
- 3-benzyloxyglutaronitrile + H2O -> 3-benzyloxy-4-cyanobutyramide (enantiomeric excess: 69%, 30 min); Rhodococcus erythropolis, Rhodococcus erythropolis AJ270 [Song 2007c]
- 3-bromobenzonitrile + H2O -> 3-bromobenzamide (5% conversion, in phosphate buffer pH 7.0, at 30°C); Rhodopseudomonas palustris [Black 2010]
- 3-chlorobenzaldehyde + HCN + H2O -> ? + H2O (product: 100% conversion to alpha-hydroxy nitrile); Pseudomonas fluorescens [Brady 2004]
- 3-chlorobenzonitrile + H2O -> 3-chlorobenzamide (95% conversion, in phosphate buffer pH 7.0, at 30°C); Rhodopseudomonas palustris [Black 2010]
- 3-cyanopyridine + H2O -> nicotinamide; Rhodococcus rhodochrous, Rhodococcus rhodochrous J1, Rhodococcus erythropolis, Rhodococcus erythropolis MTCC 1526, Microbacterium imperiale, Microbacterium imperiale CBS 498-74, Caldalkalibacillus thermarum, Caldalkalibacillus thermarum TA2. A1, Pseudonocardia thermophila [Petersen 1999, Kamble 2008, Cantarella 2010, Cantarella 2011, Cheng 2021, Ma 2022]
- 3-cyanopyridine + H2O -> nicotinamide (H-NHase activity); Rhodococcus rhodochrous, Rhodococcus rhodochrous J1 [Zhou 2010]
- 3-cyanopyridine + H2O -> nicotinamide (substrate of recombinant wild-type enzyme, not of mutant enzymes); Pseudonocardia thermophila, Pseudonocardia thermophila JCM 3095 [Miyanaga 2004]
- 3-cyanopyridine + H2O -> pyridine-3-carbamide; Rhodococcus sp., Rhodococcus rhodochrous, Rhodococcus sp. N-774, Rhodococcus sp. R312, Rhodococcus ruber, Rhodococcus ruber CGMCC3090, Rhodococcus equi, Rhodococcus rhodochrous PA-34, Rhodococcus fascians, Rhodococcus fascians DSM 43985, Aeribacillus pallidus, Aeribacillus pallidus RAPc8, Pseudonocardia thermophila, Rhodococcus erythropolis, Pseudonocardia thermophila JCM 3095, Rhodococcus erythropolis AJ270, Pseudomonas putida, Comamonas testosteroni, Comamonas testosteroni 5-MGAM-4D, Pseudomonas putida NRRL-18668, Klebsiella oxytoca, Klebsiella oxytoca DSM 4798, Rhodococcus rhodochrous J1 [Yamada 1996, Wieser 1998, Kobayashi 1998, Zhang 2009, Rzeznicka 2010, Prasad 2009, Zhou 2009, Chiyanzu 2010, Zhang 2013, Cui 2014, Guo 2015, Lan 2017]
- 3-cyanopyridine + H2O -> pyridine-3-carbamide (a niacin precursor); Streptomyces rimosus [Nelp 2014]
- 3-cyanopyridine + H2O -> pyridine-3-carbamide (hydration at 5528% compared to the activity with thiacloprid); Sinorhizobium meliloti, Sinorhizobium meliloti CGMCC 7333 [Sun 2016b]
- 3-cyanopyridine + H2O -> pyridine-3-carbamide (lower activity); Pseudomonas putida [Pei 2014]
- 3-cyanopyridine + H2O -> pyridine-3-carbamide (product: i.e. nicotinamide); Rhodococcus rhodochrous, Rhodococcus erythropolis, Rhodococcus rhodochrous J1, Pseudomonas putida, Pseudomonas putida NRRL-18668 [Nagasawa 1991, Yamada 1996, Kaufmann 1999, Kobayashi 1998, Liu 2014]
- 3-cyanopyridine + H2O -> pyridine-3-carboxamide; Nocardia sp., Nocardia sp. 108, Pseudomonas putida, Pseudomonas putida NRRL-18668 [Wang 2007b, Xia 2018]
- 3-fluorobenzonitrile + H2O -> 3-fluorobenzamide (above 99.9% conversion, in phosphate buffer pH 7.0, at 30°C); Rhodopseudomonas palustris [Black 2010]
- 3-hydroxy-3-phenylpropionitrile + H2O -> 3-hydroxy-3-phenylpropionamide; Rhodococcus sp., Rhodococcus sp. Novo SP361 [Brady 2004]
- 3-hydroxybutryronitrile + H2O -> 3-hydroxybutyramide (product: yield 99%); Comamonas testosteroni, Comamonas testosteroni 5-MGAM-4D [Petrillo 2005]
- 3-hydroxypropionitrile + H2O -> 3-hydroxypropanamide (35% of the activity with propionitrile); Brevibacterium sp. [Bui 1984]
- 3-hydroxypropionitrile + H2O -> 3-hydroxypropionamide (product: yield 100%); Comamonas testosteroni, Comamonas testosteroni 5-MGAM-4D [Petrillo 2005]
- 3-hydroxyvaleronitrile + H2O -> 3-hydroxyvaleramide (product: yield 99%); Comamonas testosteroni, Comamonas testosteroni 5-MGAM-4D [Petrillo 2005]
- 3-methoxybenzonitrile + H2O -> 3-methoxybenzamide (3% conversion, in phosphate buffer pH 7.0, at 30°C); Rhodopseudomonas palustris [Black 2010]
- 3-methylbenzonitrile + H2O -> 3-methylbenzamide (17% conversion, in phosphate buffer pH 7.0, at 30°C); Rhodopseudomonas palustris [Black 2010]
- 3-methylbenzonitrile + H2O -> 3-methylbenzamide (lower activity); Pseudomonas putida [Pei 2014]
- 3-phenoxymandelonitrile + H2O -> 3-phenoxymandelamine (at 10% the rate of 2-hydroxy-4-phenylbutyronitrile); Rhodococcus erythropolis [Reisinger 2004]
- 3-phenylpropanenitrile + H2O => 3-phenylpropanamide (99.9% conversion, in phosphate buffer pH 7.0, at 30°C); Rhodopseudomonas palustris [Black 2010]
- 3-phenylpropionitrile + H2O -> 3-phenylpropionamide (used as well as phenylacetonitrile); Pseudomonas fluorescens [Brady 2004]
- 4-(trifluoromethyl)benzonitrile + H2O => 4-(trifluoromethyl)benzamide (above 99.9% conversion, in phosphate buffer pH 7.0, at 30°C); Rhodopseudomonas palustris [Black 2010]
- 4-acetylbenzonitrile + H2O => 4-acetylbenzamide (above 99% conversion, in phosphate buffer pH 7.0, at 30°C); Rhodopseudomonas palustris [Black 2010]
- 4-bromobenzonitrile + H2O -> 4-bromobenzamide (above 99% conversion, in phosphate buffer pH 7.0, at 30°C); Rhodopseudomonas palustris [Black 2010]
- 4-bromobenzonitrile + H2O => 4-bromobenzamide; Rhodopseudomonas palustris [Black 2010]
- 4-chloro-3-hydroxybutanenitrile + H2O -> ?; Rhodococcus erythropolis [Zhang 2013]
- 4-chloro-3-hydroxybutyronitrile + H2O -> 4-chloro-3-hydroxybutyramide (the following reaction by an amidase leads to the correspondend carboxylic acid); Rhodococcus erythropolis [Choi 2008]
- 4-chlorobenzaldehyde + HCN + H2O -> ? + H2O (product: 100% conversion to alpha-hydroxy nitrile); Pseudomonas fluorescens [Brady 2004]
- 4-chlorobenzonitrile + H2O -> 4-chlorobenzamide (above 99.9% conversion, in phosphate buffer pH 7.0, at 30°C); Rhodopseudomonas palustris [Black 2010]
- 4-chlorobenzonitrile + H2O => 4-chlorbenzamide; Rhodopseudomonas palustris [Black 2010]
- 4-chlorobutyronitrile + H2O -> 4-chlorobutyramide; Pseudomonas putida [Pei 2014]
- 4-cyanobenzaldehyde + HCN + H2O -> ? + H2O (product: 100% conversion to alpha-hydroxy nitrile); Pseudomonas fluorescens [Brady 2004]
- 4-cyanobenzamide + H2O -> benzene-1,4-dicarboxamide; Rhodococcus rhodochrous, Rhodococcus rhodochrous J1 [Cheng 2018b]
- 4-cyanobenzoic acid + H2O -> 4-(aminocarbonyl)benzoic acid; Corynebacterium sp. [Tani 1989]
- 4-cyanopyridine + H2O -> isonicotinamide; Rhodococcus rhodochrous, Aeribacillus pallidus, Aeribacillus pallidus RAPc8 [Nagasawa 1991, Wieser 1998, Chiyanzu 2010]
- 4-cyanopyridine + H2O -> isonicotinamide (74% of the activity compared to 3-cyanopyridine); Klebsiella oxytoca, Klebsiella oxytoca DSM 4798 [Guo 2015]
- 4-cyanopyridine + H2O -> isonicotinamide (lower activity); Pseudomonas putida [Pei 2014]
- 4-cyanopyridine + H2O -> isonicotinamide (substrate of recombinant wild-type enzyme, not of mutant enzymes); Pseudonocardia thermophila, Pseudonocardia thermophila JCM 3095 [Miyanaga 2004]
- 4-fluorobenzonitrile + H2O -> 4-fluorobenzamide (above 99.9% conversion, in phosphate buffer pH 7.0, at 30°C); Rhodopseudomonas palustris [Black 2010]
- 4-fluorobenzonitrile + H2O => 4-fluorbenzamide; Rhodopseudomonas palustris [Black 2010]
- 4-hydroxybenzaldehyde + HCN + H2O -> ? + H2O (product: 55% conversion to alpha-hydroxy nitrile); Pseudomonas fluorescens [Brady 2004]
- 4-hydroxybenzonitrile + H2O -> 4-hydroxybenzamide; Rhodopseudomonas palustris [Black 2010]
- 4-hydroxybenzonitrile + H2O -> 4-hydroxybenzoic acid amide; Corynebacterium sp., Rhodopseudomonas palustris, Rhodopseudomonas palustris CGA009 [Tani 1989, Black 2010]
- 4-hydroxyphenylacetonitrile + H2O -> 4-hydroxyphenylacetamide; Sinapis alba, Sinapis arvensis, Rhodococcus ruber [Agerbirk 2007, Zhang 2009]
- 4-methoxybenzonitrile + H2O => 4-methoxybenzamide (above 99% conversion, in phosphate buffer pH 7.0, at 30°C); Rhodopseudomonas palustris [Black 2010]
- 4-methylbenzaldehyde + HCN + H2O -> ? + H2O (product: 51% conversion to alpha-hydroxy nitrile); Pseudomonas fluorescens [Brady 2004]
- 4-methylbenzonitrile + H2O => 4-methylbenzamide (above 99.9% conversion, in phosphate buffer pH 7.0, at 30°C); Rhodopseudomonas palustris [Black 2010]
- 4-methylmandelonitrile + H2O -> 4-methylmandelamine (at 60% the rate of 2-hydroxy-4-phenylbutyronitrile); Rhodococcus erythropolis [Reisinger 2004]
- 4-nitrobenzaldehyde + HCN + H2O -> ? + H2O (product: 100% conversion to alpha-hydroxy nitrile); Pseudomonas fluorescens [Brady 2004]
- 5-cyanovaleramide <=> adiponitrile + H2O; Rhodococcus rhodochrous, Rhodococcus rhodochrous J1 [Cheng 2018b]
- 5-cyanovaleric acid + H2O <=> 6-amino-6-oxohexanoic acid (NilFe and NilCo); Comamonas testosteroni [Sari 2007]
- 5-hydroxymethyl-2-furonitrile + H2O -> 5-hydroxymethyl-2-furamide; Rhodococcus rhodochrous, Rhodococcus rhodochrous IFO 15564 [Kashiwagi 2004]
- acetamiprid + H2O -> (1E)-N'-carbamoyl-N-[(6-chloropyridin-3-yl)methyl]-N-methylethanimidamide (hydration at 22.41% compared to the activity with thiacloprid); Sinorhizobium meliloti [Sun 2016b]
- acetonitrile + H2O -> acetamide; Rhodococcus sp., Corynebacterium sp., Corynebacterium sp. C5, Rhodococcus rhodochrous, Arthrobacter sp., Rhodococcus rhodochrous J1, Rhodococcus erythropolis, Rhodococcus erythropolis AJ270, Pseudonocardia thermophila, Pseudonocardia thermophila JCM 3095 [Hjort 1990, Tani 1989, Yamada 1996, Zhang 2013, Martinez 2014]
- acetonitrile + H2O -> acetamide (10% of the activity with propionitrile); Brevibacterium sp., Brevibacterium sp. R312 [Bui 1984]
- acetonitrile + H2O -> acetamide (79% of the activity with acrylonitrile); Rhodococcus sp., Rhodococcus sp. 7 [Kaakeh 1991]
- acetonitrile + H2O -> acetamide (best substrate); Rhodococcus rhodochrous, Rhodococcus rhodochrous J1 [Nagasawa 1991]
- acetonitrile + H2O -> acetamide (hydration at 29.02% compared to the activity with thiacloprid); Sinorhizobium meliloti, Sinorhizobium meliloti CGMCC 7333 [Sun 2016b]
- acetonitrile + H2O -> acetamide (very low activity); Rhodococcus erythropolis, Rhodococcus erythropolis N4 [Choi 2008]
- acetonitrile + H2O <=> acetamide; Bacillus sp. (in: Bacteria), Rhodococcus pyridinivorans, Rhodococcus pyridinivorans S82-2 [Pereira 1998, Kohyama 2007]
- acetonitrile + H2O <=> acetamide (substrate specificity: acetonitrile ~ propionitrile > acrylonitrile >> butyronitrile); Rhodococcus sp., Rhodococcus sp. RHA1 [Okamoto 2007]
- acetonitrile + H2O => acetamide; Arthrobacter sp., Arthrobacter sp. J-1 [Asano 1982]
- acrylamide + H2O -> acrylonitrile; Rhodococcus rhodochrous, Rhodococcus sp., Rhodococcus sp. N-774, Rhodococcus sp. R312, Rhodococcus rhodochrous J1, Rhodococcus rhodochrous NCIMB 11216 [Kobayashi 1998, Tauber 2000]
- acrylonitrile + H2O -> 2-propenoic acid amide; Rhodococcus rhodochrous, Arthrobacter sp., Rhodococcus sp., Pseudomonas chlororaphis, Pseudomonas chlororaphis B23, Rhodococcus rhodochrous J1, Brevibacterium sp., Brevibacterium sp. R312, Rhodococcus rhodochrous NCIMB 11216, Pseudonocardia thermophila, Pseudonocardia thermophila JCM 3095 [Yamada 1996, Kopf 1996, Wieser 1998, Tauber 2000, Ma 2022]
- acrylonitrile + H2O -> 2-propenoic acid amide (78% of the activity with propionitrile; product: i.e. acrylic acid amide); Brevibacterium sp. [Nagasawa 1986]
- acrylonitrile + H2O -> 2-propenoic acid amide (product: i.e. acrylamide); Rhodococcus erythropolis, Rhodococcus erythropolis N4 [Choi 2008]
- acrylonitrile + H2O -> 2-propenoic acid amide (product: i.e. acrylic acid amide); Rhodococcus sp., Brevibacterium sp., Corynebacterium pseudodiphtheriticum, Corynebacterium pseudodiphtheriticum ZBB-41, Rhodococcus sp. 7, Corynebacterium sp., Rhodococcus rhodochrous, Pseudomonas chlororaphis [Hjort 1990, Bui 1984, Li 1992, Kaakeh 1991, Tani 1989, Nagasawa 1991, Nagasawa 1987b]
- acrylonitrile + H2O -> ?; Pseudonocardia thermophila, Pseudonocardia thermophila JCM 3095, Comamonas testosteroni, Comamonas testosteroni Ni1 [Zhang 2013, Martinez 2015]
- acrylonitrile + H2O -> acrylamide; Rhodococcus rhodochrous, Rhodococcus pyridinivorans, Rhodococcus pyridinivorans MW3, Nocardia sp., Nocardia sp. 108, Rhodococcus sp., Rhodococcus sp. SHZ-1, Nocardia sp. YS-2002, Pseudonocardia thermophila, Pseudonocardia thermophila JCM 3095, Rhodococcus sp. J1, Rhodococcus erythropolis, Rhodococcus erythropolis AJ270, Pseudomonas putida, Pseudomonas putida NRRL-18668, Rhodococcus ruber, Bacillus sp. (in: Bacteria), Rhodococcus ruber TH, Bacillus sp. (in: Bacteria) SC-105-1, Bacillus sp. APB-6, Rhodococcus rhodochrous M33, Monosiga brevicollis [Yamada 1996, Precigou 2004, Wang 2006, Wang 2007a, Yu 2006, Peplowski 2007, Wang 2007b, van Pelt 2008, Sun 2009, Zhang 2013, Liu 2014, Chen 2012, Singh 2018, Kang 2014, Martinez 2017]

Enzyme: EC 4.2.1.84: nitrile hydratase.

References:
[Asano 1982] Asano, Y.; Fujishiro, K.; Tani, Y.; Yamada, H. Aliphatic nitrile hydratase from Arthrobacter sp. J-1. Purification and characterization (1982), Agric. Biol. Chem., 46, 1165-1174.
[Hjort 1990] Hjort, C.M.; Godtfredsen, S.E.; Emborg, C. Isolation and characterization of a nitrile hydratase from Rhodococcus sp. (1990), J. Chem. Technol. Biotechnol., 48, 217-226.
[Bui 1984] Bui, K.; Fradet, H.; Arnaud, A.; Galzy, P. A nitrile hydratase with a wide substrate spectrum produces by a Brevibacterium sp. (1984), J. Gen. Microbiol., 130, 89-93.
[Li 1992] Li, W.Z.; Zhang, Y.Q.; Yang, H.F. Formation and purification of nitrile hydratase from Corynebacterium pseudodiphteritium ZBB-41 (1992), Appl. Biochem. Biotechnol., 36, 171-181.
[Nagasawa 1986] Nagasawa, T.; Ryuno, K.; Yamada, H. Nitrile hydratase of Brevibacterium R312 -Purification and characterization- (1986), Biochem. Biophys. Res. Commun., 139, 1305-1312.
[Kaakeh 1991] Kaakeh, M.R.; Legras, J.L.; Duran, R.; Chion, Ch.K.N.C.K.; Arnaud, A.; Galzy, P. Purification and properties of the nitrile hydratase of a new strain of Rhodococcus sp. (1991), Zentralbl. Mikrobiol., 146, 89-98.
[Tani 1989] Tani, Y.; Kurihara, M.; Nishise, H. Characterization of nitrile hydratase and amidase, which are responsible for the conversion of dinitriles to mononitriles from Corynebacterium sp. (1989), Agric. Biol. Chem., 53, 3151-3158.
[Nagasawa 1991] Nagasawa, T.; Takeuchi, K.; Yamada, H. Characterization of a new cobalt-containing nitrile hydratase purified from urea-induced cells of Rhodococcus rhodochrous J1 (1991), Eur. J. Biochem., 196, 581-589.
[Nagasawa 1987b] Nagasawa, T.; Nanba, H.; Ryuno, K.; Takeuchi, K.; Yamada, H. Nitrile hydratase of Pseudomonas chlororaphis B23. Purification and characterization (1987), Eur. J. Biochem., 162, 691-698.
[Stevens 2003] Stevens, J.M.; Rao Saroja, N.; Jaouen, M.; Belghazi, M.; Schmitter, J-M.; Mansuy, D.; Artaud, I.; Sari, M-A. Chaperone-assisted expression, purification, and characterization of recombinant nitrile hydratase NI1 from Comamonas testosteroni (2003), Protein Expr. Purif., 29, 70-76.
[Yamada 1996] Yamada, H.; Kobayashi, M. Nitrile hydratase and its application to industrial production of acrylamide (1996), Biosci. Biotechnol. Biochem., 60, 1391-1400.
[Kaufmann 1999] Kaufmann, G.; Dautzenberg, H.; Henkel, H.; Müller, G.; Schäfer, T.; Undeutsch, B.; Oettel, M. Nitrile hydratase from Rhodococcus erythropolis: metabolization of steroidal compounds with a nitrile group (1999), Steroids, 64, 535-540.
[Kopf 1996] Kopf, M-A.; Bonnet, D.; Artaud, I.; Pétré, D.; Mansuy, D. Key role of alkanoic acids on the spectral properties, activity, and active-site stability of iron-containing nitrile hydratase from Brevibacterium R312 (1996), Eur. J. Biochem., 240, 239-244.
[Wieser 1998] Wieser, M.; Takeuchi, K.; Wada, Y.; Yamada, H.; Nagasawa, T. Low-molecular-mass nitrile hydratase from Rhodococcus rhodochrous J1: purification, substrate specificity and comparison with the analogous high-molecular-mass enzyme (1998), FEMS Microbiol. Lett., 169, 17-22.
[Payne 1997] Payne, M.S.; Wu, S.; Fallon, R.D.; Tudor, G.; Stieglitz, B.; Turner, I.M., Jr.; Nelson, M.J. A stereoselective cobalt-containing nitrile hydratase (1997), Biochemistry, 36, 5447-5454.
[Wu 1997] Wu, S.; Fallon, R.D.; Payne, M.S. Over-production of stereoselective nitrile hydratase from Pseudomonas putida 5B in Escherichia coli: activity requires a novel downstream protein (1997), Appl. Microbiol. Biotechnol., 48, 704-708.
[Pereira 1998] Pereira, R.A.; Graham, D.; Rainey, F.A.; Cowan, D.A. A novel thermostable nitrile hydratase (1998), Extremophiles, 2, 347-357.
[Kobayashi 1998] Kobayashi, M.; Shimizu, S. Metalloenzyme nitrile hydratase: structure, regulation, and application to biotechnology (1998), Nat. Biotechnol., 16, 733-736.
[Tauber 2000] Tauber, M.M.; Cavaco-Paulo, A.; Robra, K.; Gubitz, G.M. Nitrile hydratase and amidase from Rhodococcus rhodochrous hydrolyze acrylic fibers and granular polyacrylonitriles (2000), Appl. Environ. Microbiol., 66, 1634-1638.
[Miyanaga 2004] Miyanaga, A.; Fushinobu, S.; Ito, K.; Shoun, H.; Wakagi, T. Mutational and structural analysis of cobalt-containing nitrile hydratase on substrate and metal binding (2004), Eur. J. Biochem., 271, 429-438.
[Brady 2004] Brady, D.; Beeton, A.; Zeevaart, J.; Kgaje, C.; van Rantwijk, F.; Sheldon, R.A. Characterisation of nitrilase and nitrile hydratase biocatalytic systems (2004), Appl. Microbiol. Biotechnol., 64, 76-85.
[Petersen 1999] Petersen, M.; Kiener, A. Biocatalysis - Preparation and functionalization of N-heterocycles (1999), Green Chem., 4, 99-106.
[Petrillo 2005] Petrillo, K.L.; Wu, S.; Hann, E.C.; Cooling, F.B.; Ben-Bassat, A.; Gavagan, J.E.; DiCosimo, R.; Payne, M.S. Over-expression in Escherichia coli of a thermally stable and regio-selective nitrile hydratase from Comamonas testosteroni 5-MGAM-4D (2005), Appl. Microbiol. Biotechnol., 67, 664-670.
[Precigou 2004] Precigou, S.; Wieser, M.; Pommares, P.; Goulas, P.; Duran, R. Rhodococcus pyridinovorans MW3, a bacterium producing a nitrile hydratase (2004), Biotechnol. Lett., 26, 1379-1384.
[Reisinger 2004] Reisinger, C.; Osprian, I.; Glieder, A.; Schoemaker, H.E.; Griengl, H.; Schwab, H. Enzymatic hydrolysis of cyanohydrins with recombinant nitrile hydratase and amidase from Rhodococcus erythropolis (2004), Biotechnol. Lett., 26, 1675-1680.
[Kashiwagi 2004] Kashiwagi, M.; Fuhshuku, K.I.; Sugai, T. Control of the nitrile-hydrolyzing enzyme activity in Rhodococcus rhodochrous IFO 15564: preferential action of nitrile hydratase and amidase depending on the reaction condition factors and its application to the one-pot preparation of amides from aldehydes (2004), J. Mol. Catal. B, 29, 249-258.
[Wang 2006] Wang, Y.J.; Zheng, Y.G.; Zheng, R.C.; Shen, Y.C. Stability study on the nitrile hydratase of Nocardia sp. 108: From resting cells to crude enzyme preparation (2006), Appl. Biochem. Microbiol., 42, 384-387.
[Kohyama 2007] Kohyama, E.; Dohi, M.; Yoshimura, A.; Yoshida, T.; Nagasawa, T. Remaining acetamide in acetonitrile degradation using nitrile hydratase- and amidase-producing microorganisms (2007), Appl. Microbiol. Biotechnol., 74, 829-835.
[Song 2007b] Song, L.; Wang, M.; Yang, X.; Qian, S. Purification and characterization of the enantioselective nitrile hydratase from Rhodococcus sp. AJ270 (2007), Biotechnol. J., 2, 717-724.
[Song 2007c] Song, L.; Yuan, H.J.; Coffey, L.; Doran, J.; Wang, M.X.; Qian, S.; OReilly, C. Efficient expression in E. coli of an enantioselective nitrile hydratase from Rhodococcus erythropolis (2007), Biotechnol. Lett., 30, 755-762.
[Wang 2007a] Wang, C.; Zhang, G.; Xu, X.; Li, C. Inducing expression and reaction characteristic of nitrile hydratase from Rhodococcus sp. SHZ-1 (2007), Chin. J. Chem. Engin., 15, 573-578.
[Yeom 2007] Yeom, S.; Kim, H.; Oh, D. Enantioselective production of 2,2-dimethylcyclopropane carboxylic acid from 2,2-dimethylcyclopropane carbonitrile using the nitrile hydratase and amidase of Rhodococcus erythropolis ATCC 25544 (2007), Enzyme Microb. Technol., 41, 842-848.
[Agerbirk 2007] Agerbirk, N.; Olsen, C.E.; Topbjerg, H.B.; S?rensen, J.C. Host plant-dependent metabolism of 4-hydroxybenzylglucosinolate in Pieris rapae: substrate specificity and effects of genetic modification and plant nitrile hydratase (2007), Insect Biochem. Mol. Biol., 37, 1119-1130.
[Sari 2007] Sari, M.A.; Jaouen, M.; Saroja, N.R.; Artaud, I. Influence of cobalt substitution on the activity of iron-type nitrile hydratase: are cobalt type nitrile hydratases regulated by carbon monoxide? (2007), J. Inorg. Biochem., 101, 614-622.
[Yu 2006] Yu, H.; Shi, Y.; Luo, H.; Tian, Z.; Zhu, Y.; Shen, Z. An over expression and high efficient mutation system of a cobalt-containing nitrile hydratase (2006), J. Mol. Catal. B, 43, 80-85.
[Peplowski 2007] Peplowski, L.; Kubiak, K.; Nowak, W. Insights into catalytic activity of industrial enzyme Co-nitrile hydratase. Docking studies of nitriles and amides (2007), J. Mol. Model., 13, 725-730.
[Okamoto 2007] Okamoto, S.; Eltis, L.D. Purification and characterization of a novel nitrile hydratase from Rhodococcus sp. RHA1 (2007), Mol. Microbiol., 65, 828-838.
[Wang 2007b] Wang, Y.; Zheng, Y.; Xue, J.; Shen, Y. Characterization of nitrile hydratation catalyzed by Nocardia sp. 108 (2007), World J. Microbiol. Biotechnol., 23, 355-362.
[Kamble 2008] Kamble, A.; Banerjee, U.C. Optimization of crucial reaction conditions for the production of nicotinamide by nitrile hydratase using response surface methodology (2008), Appl. Biochem. Biotechnol., 151, 143-150.
[van Pelt 2008] van Pelt, S.; Quignard, S.; Kubac, D.; Sorokin, D.Y.; van Rantwijk, F.; Sheldon, R.A. Nitrile hydratase CLEAs: The immobilization and stabilization of an industrially important enzyme (2008), Green Chem., 10, 395-400.
[Taniguchi 2008] Taniguchi, K.; Murata, K.; Murakami, Y.; Takahashi, S.; Nakamura, T.; Hashimoto, K.; Koshino, H.; Dohmae, N.; Yohda, M.; Hirose, T.; Maeda, M.; Odaka, M. Novel catalytic activity of nitrile hydratase from Rhodococcus sp. N771 (2008), J. Biosci. Bioeng., 106, 174-179.
[Choi 2008] Choi, Y.H.; Uhm, K.; Kim, H. Biochemical characterization of Rhodococcus erythropolis N'4 nitrile hydratase acting on 4-chloro-3-hydroxybutyronitrile (2008), J. Mol. Catal. B, 55, 157-163.
[Zhang 2009] Zhang, J.; Wang, M.; Sun, H.; Li, X.; Zhong, L. Isolation and characterization of Rhodococcus ruber CGMCC3090 that hydrolyzes aliphatic, aromatic and heterocyclic nitriles (2009), Afr. J. Biotechnol., 8, 5467-5475.
[Rzeznicka 2010] Rzeznicka, K.; Schaetzle, S.; Boettcher, D.; Klein, J.; Bornscheuer, U.T. Cloning and functional expression of a nitrile hydratase (NHase) from Rhodococcus equi TG328-2 in Escherichia coli, its purification and biochemical characterisation (2010), Appl. Microbiol. Biotechnol., 85, 1417-1425.
[Sun 2009] Sun, X.; Yy, H.; Shen, Z. Deactivation kinetics of nitrile hydratase in free resting cells (2009), Chin. J. Chem. Engin., 17, 822-828.
[Prasad 2009] Prasad, S.; Raj, J.; Bhalla, T. Purification of a hyperactive nitrile hydratase from resting cells of Rhodococcus rhodochrous PA-34 (2009), Indian J. Microbiol., 49, 237-242.
[Zhou 2009] Zhou, Z.; Hashimoto, Y.; Kobayashi, M. Self-subunit swapping chaperone needed for the maturation of multimeric metalloenzyme nitrile hydratase by a subunit exchange mechanism also carries out the oxidation of the metal ligand cysteine residues and insertion of cobalt (2009), J. Biol. Chem., 284, 14930-14938.
[Chiyanzu 2010] Chiyanzu, I.; Cowan, D.; Burton, S. Immobilization of Geobacillus pallidus RAPc8 nitrile hydratase (NHase) reduces substrate inhibition and enhances thermostability (2010), J. Mol. Catal. B, 63, 109-115.
[Black 2010] Black, G.; Gregson, T.; McPake, C.; Perry, J.; Zhang, M. Biotransformation of nitriles using the solvent-tolerant nitrile hydratase from Rhodopseudomonas palustris CGA009 (2010), Tetrahedron Lett., 51, 1639-1641.
[Jin 2010] Jin, L.; Liu, Z.; Zheng, Y.; Shen, Y. Identification and characterization of Serratia marcescens ZJB-09104, a nitrile-converting bacterium (2010), World J. Microbiol. Biotechnol., 26, 817-823.
[Zhou 2010] Zhou, Z.; Hashimoto, Y.; Cui, T.; Washizawa, Y.; Mino, H.; Kobayashi, M. Unique biogenesis of high-molecular mass multimeric metalloenzyme nitrile hydratase: intermediates and a proposed mechanism for self-subunit swapping maturation (2010), Biochemistry, 49, 9638-9648.
[Cantarella 2010] Cantarella, L.; Gallifuoco, A.; Malandra, A.; Martinkova, L.; Pasquarelli, F.; Spera, A.; Cantarella, M. Application of continuous stirred membrane reactor to 3-cyanopyridine bioconversion using the nitrile hydratase-amidase cascade system of Microbacterium imperiale CBS 498-74 (2010), Enzyme Microb. Technol., 47, 64-70.
[Cantarella 2011] Cantarella, L.; Gallifuoco, A.; Malandra, A.; Martinkova, L.; Spera, A.; Cantarella, M. High-yield continuous production of nicotinic acid via nitrile hydratase-amidase cascade reactions using cascade CSMRs (2011), Enzyme Microb. Technol., 48, 345-350.
[Zhang 2013] Zhang, Y.; Zeng, Z.; Zeng, G.; Liu, X.; Chen, M.; Liu, L.; Liu, Z.; Xie, G. Enzyme-substrate binding landscapes in the process of nitrile biodegradation mediated by nitrile hydratase and amidase (2013), Appl. Biochem. Biotechnol., 170, 1614-1623.
[Cui 2014] Cui, Y.; Cui, W.; Liu, Z.; Zhou, L.; Kobayashi, M.; Zhou, Z. Improvement of stability of nitrile hydratase via protein fragment swapping (2014), Biochem. Biophys. Res. Commun., 450, 401-408.
[Nelp 2014] Nelp, M.T.; Astashkin, A.V.; Breci, L.A.; McCarty, R.M.; Bandarian, V. The alpha subunit of nitrile hydratase is sufficient for catalytic activity and post-translational modification (2014), Biochemistry, 53, 3990-3994.
[Martinez 2014] Martinez, S.; Wu, R.; Sanishvili, R.; Liu, D.; Holz, R. The active site sulfenic acid ligand in nitrile hydratases can function as a nucleophile (2014), J. Am. Chem. Soc., 136, 1186-1189.
[Liu 2014] Liu, Y.; Cui, W.; Liu, Z.; Cui, Y.; Xia, Y.; Kobayashi, M.; Zhou, Z. Enhancement of thermo-stability and product tolerance of Pseudomonas putida nitrile hydratase by fusing with self-assembling peptide (2014), J. Biosci. Bioeng., 118, 249-252.
[Chen 2012] Chen, J.; Yu, H.; Liu, C.; Liu, J.; Shen, Z. Improving stability of nitrile hydratase by bridging the salt-bridges in specific thermal-sensitive regions (2012), J. Biotechnol., 164, 354-362.
[Vesela 2012] Vesela, A.B.; Pelantova, H.; Sulc, M.; Mackova, M.; Lovecka, P.; Thimova, M.; Pasquarelli, F.; Picmanova, M.; Patek, M.; Bhalla, T.C.; Martinkova, L. Biotransformation of benzonitrile herbicides via the nitrile hydratase-amidase pathway in Rhodococci (2012), J. Ind. Microbiol. Biotechnol., 39, 1811-1819.
[Pei 2014] Pei, X.; Yang, L.; Xu, G.; Wang, Q.; Wu, J. Discovery of a new Fe-type nitrile hydratase efficiently hydrating aliphatic and aromatic nitriles by genome mining (2014), J. Mol. Catal. B, 99, 26-33.
[van Pelt 2011] van Pelt, S.; Zhang, M.; Otten, L.G.; Holt, J.; Sorokin, D.Y.; van Rantwijk, F.; Black, G.W.; Perry, J.J.; Sheldon, R.A. Probing the enantioselectivity of a diverse group of purified cobalt-centred nitrile hydratases (2011), Org. Biomol. Chem., 9, 3011-3019.
[Singh 2018] Singh, R.; Pandey, D.; Dhariwal, S.; Sood, P.; Chand, D. Bioconversion of acrylonitrile using nitrile hydratase activity of Bacillus sp. APB-6 (2018), 3 Biotech, 8, 225 .
[Kang 2014] Kang, M.S.; Han, S.S.; Kim, M.Y.; Kim, B.Y.; Huh, J.P.; Kim, H.S.; Lee, J.H. High-level expression in Corynebacterium glutamicum of nitrile hydratase from Rhodococcus rhodochrous for acrylamide production (2014), Appl. Microbiol. Biotechnol., 98, 4379-4387 .
[Martinez 2017] Martinez, S.; Yang, X.; Bennett, B.; Holz, R.C. A cobalt-containing eukaryotic nitrile hydratase (2017), Biochim. Biophys. Acta, 1865, 107-112 .
[Guo 2015] Guo, F.; Wu, J.; Yang, L.; Xu, G. Overexpression of a nitrile hydratase from Klebsiella oxytoca KCTC 1686 in Escherichia coli and its biochemical characterization (2015), Biotechnol. Bioprocess Eng., 20, 995-1004 .
[Xia 2018] Xia, Y.; Cui, W.; Cheng, Z.; Peplowski, L.; Liu, Z.; Kobayashi, M.; Zhou, Z. Improving the thermostability and catalytic efficiency of the subunit-fused nitrile hydratase by semi-rational engineering (2018), ChemCatChem, 10, 1370-1375 .
[Cheng 2018b] Cheng, Z.; Cui, W.; Xia, Y.; Peplowski, L.; Kobayashi, M.; Zhou, Z. Modulation of nitrile hydratase regioselectivity towards dinitriles by tailoring the substrate binding pocket residues (2018), ChemCatChem, 10, 449-458 .
[Martinez 2015] Martinez, S.; Wu, R.; Krzywda, K.; Opalka, V.; Chan, H.; Liu, D.; Holz, R.C. Analyzing the catalytic role of active site residues in the Fe-type nitrile hydratase from Comamonas testosteroni Ni1 (2015), J. Biol. Inorg. Chem., 20, 885-894 .
[Zheng 2016] Zheng, R.; Yin, X.; Zheng, Y. Highly regioselective and efficient production of 1-cyanocyclohexaneacetamide by Rhodococcus aetherivorans ZJB1208 nitrile hydratase (2016), J. Chem. Technol. Biotechnol., 91, 1314-1319 .
[Lan 2017] Lan, Y.; Zhang, X.; Liu, Z.; Zhou, L.; Shen, R.; Zhong, X.; Cui, W.; Zhou, Z. Overexpression and characterization of two types of nitrile hydratases from Rhodococcus rhodochrous J1 (2017), PLoS ONE, 12, e0179833 .
[Sun 2016b] Sun, S.; Lu, T.; Yang, W.; Guo, J.; Rui, X.; Mao, S.; Zhou, L.; Dai, Y. Characterization of a versatile nitrile hydratase of the neonicotinoid thiacloprid-degrading bacterium Ensifer meliloti CGMCC 7333 (2016), RSC Adv., 6, 15501-15508 .
[Cheng 2021] Cheng, Z.; Jiang, S.; Zhou, Z. Substrate access tunnel engineering for improving the catalytic activity of a thermophilic nitrile hydratase toward pyridine and pyrazine nitriles (2021), Biochem. Biophys. Res. Commun., 575, 8-13.
[Ma 2022] Ma, D.; Cheng, Z.; Peplowski, L.; Han, L.; Xia, Y.; Hou, X.; Guo, J.; Yin, D.; Rao, Y.; Zhou, Z. Insight into the broadened substrate scope of nitrile hydratase by static and dynamic structure analysis (2022), Chem. Sci., 13, 8417-8428.